probable chemotaxis transducer (PA2920)

Organism: Pseudomonas aeruginosa PAO1
Location: Cytoplasmic Membrane
General function: signal transduction, chemotaxis
Specific function: signal transducer activity